A KEGG ortholog group

Reactions catalysed
- Premithramycinone + dTDP-D-olivose <=> Premithramycin A1 + dTDP (R06716)
- Premithramycin A2' + dTDP-D-mycarose <=> Premithramycin A3' + dTDP (R06718)

Pathways
- Biosynthesis of type II polyketide products (map01057)
- Metabolic pathways (map01100)
- Biosynthesis of secondary metabolites (map01110)

Modules
- Mithramycin biosynthesis, 4-demethylpremithramycinone => mithramycin (M00782)

Functional classification
- KEGG Orthology (KO) > Brite Hierarchies > Protein families: metabolism > Polyketide biosynthesis proteins
- Polyketide biosynthesis proteins > Polyketide tailoring proteins > this ortholog

The ortholog described above: glycosyltransferase
KEGG ortholog K15960
Symbol: mtmGIV
EC: 2.4.1.-

Cross-references
- CAZy: GT1

References
- Blanco G et al. Characterization of two glycosyltransferases involved in early glycosylation steps during biosynthesis of the antitumor polyketide mithramycin by Streptomyces argillaceus. Mol Gen Genet 262:991-1000 (2000) doi:10.1007/PL00008667
